Organism: Aster yellows witches'-broom phytoplasma (strain AYWB)

Sub-pathway: glycine from L-serine
Step 1 of 1: Serine hydroxymethyltransferase, gene glyA (AYWB_538), UniProt Q2NIT8, EC 2.1.2.1
  (6R)-5,10-methylene-5,6,7,8-tetrahydrofolate + glycine + H2O = (6S)-5,6,7,8-tetrahydrofolate + L-serine [RHEA:15481]
  Cofactors: pyridoxal 5'-phosphate
  Location: Cytoplasm
  Evidence for the pathway: by sequence model

Pathway: glycine biosynthesis (amino-acid biosynthesis) in Aster yellows witches'-broom phytoplasma (strain AYWB).
